Circuitry of amino acid signalling to MTORC1
Advances in Autophagy Regulatory Mechanisms. Laura E. Gallagher, et al. Cells. 2016 Jun;5(2):24. PMC4931673, F3

Circuitry of amino acid signalling to MTORC1. Extracellular amino acids are first transported into the cell. Regulatory amino acids such as Leu and Arg are further transported into the lysosome. Lysosomal Arg is sensed via SLC38A9.1, leading to activation of the vATPase-Ragulator complex and MTORC1. Leu is sensed via Sesn2 to regulate the GATOR1 pathway. Gln activates MTORC1 via an Arf1-mediated pathway. Amino acids also activate MTORC1 at the Golgi via Rab1A. Growth factor signalling leads to activation of PI3K and AKT, which controls the TSC1/2 complex and Rheb.

Candidate Homo sapiens genes, from OCR of the figure and alias matching: SH3BP4, FNIP2, FLCN, MLST8, ARF1, MTOR, TSC2, TSC1, TBC1D7, RHEB, RAB1A
